SynGO synapse annotation of Vezt
Organism: Mus musculus
Type: Gene Ontology causal activity model
Rationale: Figure 2. Confocal immunofluorescence staining of cultured hippocampal neurons demonstrating that Vezatin was localized in neurons positive for the neuronal marker Tubb3 and colocalized with the excitatory postsynaptic marker PSD-95 but not with the excitatory presynaptic marker synapsin 1. further functional studies show that a knockdown of Vezatin affects GluA1 phosphorylation via PKA (suggestive of postsynaptic localization rather than presynaptic, which supports the observations from Figure 2). Experimental description: Immunofluorescence staining was performed on cultures hippocampal neurons from mice. M&M info on Immunofluorescence staining of human brain tissue reflects methods for Figure 7. "Immunofluorescence staining The immunofluorescence procedures were described previously [20, 28]. The mice were rapidly euthanized, and mouse brain tissues were fixed with 4% paraformaldehyde for 24 h; the human brain tissues were also fixed with 4% paraformaldehyde for 24 h." "In cultured hippocampal neurons, immunofluorescence staining showed that vezatin (green) was expressed in neurons positive for the neuronal marker beta-Tubulin III (Tubb3) (red) and colocalized with the excitatory postsynaptic marker postsynaptic density protein 95 (PSD-95) (purple) (Fig. 2a) but not with the presynaptic marker synapsin 1 (purple) (Fig. 2b). " Antibodies described in this annotation; mouse vezatin antibody (Santa Cruz Biotechnology; 1:100) mouse Tubb3 antibody (Proteintech; 1:400) rabbit PSD-95 antibody (Abcam; 1:200) rabbit Synapsin 1 antibody (Novus; 1:200)

Annotated activities:
1. activity of Vezt [PMID 34642320]
   occurs in: postsynapse (part of glutamatergic synapse (part of hippocampal formation)) [PMID 34642320]

Gene products: Vezt